Pathway of Huntington’s disease enriched in target DEGs of DEmiRNAs of AD
Genome-Wide Profiling of miRNA and mRNA Expression in Alzheimer’s Disease. Wan-Sheng Chang, et al. Med Sci Monit. 2017;23:2721-2731. PMC5467707, Figure 3

Pathway of Huntington’s disease enriched in target DEGs of DEmiRNAs of AD. The red rectangles represent the elements regulated by the target DEGs of DEmiRNAs that are enriched in Huntington’s disease.

Candidate Homo sapiens genes, from OCR of the figure and alias matching: HTT, MSN, SIN3A, REST, BDNF, HIP1, HT, TBP, TAF4, CASP3, POC1A, SOD2, UCP1, BAX, APAF1
